MNXR167403: reaction in the MetaNetX namespace

Reaction: octanoyl-CoA + 2-(9Z-octadecenoyl)-glycerol = 1-octanoyl-2-(9Z)-octadecenoyl-sn-glycerol + CoA
Mass and charge balanced.
Compounds:
- octanoyl-CoA (MNXM1093479; chebi:57386), C29H46N7O17P3S, charge -4, SMILES CCCCCCCC(=O)SCCNC(=O)CCNC(=O)[C@H](O)C(C)(C)COP(=O)([O-])OP(=O)([O-])OC[C@H]1O[C@@H](N2C=NC3=C2N=CN=C3N)[C@H](O)[C@@H]1OP(=O)([O-])[O-]
- 2-(9Z-octadecenoyl)-glycerol (MNXM12267; chebi:73990), C21H40O4, charge 0, SMILES CCCCCCCC/C=C\CCCCCCCC(=O)OC(CO)CO
- 1-octanoyl-2-(9Z)-octadecenoyl-sn-glycerol (MNXM146857; chebi:75462), C29H54O5, charge 0, SMILES CCCCCCCC/C=C\CCCCCCCC(=O)O[C@@H](CO)COC(=O)CCCCCCC
- CoA (MNXM727276; chebi:57287), C21H32N7O16P3S, charge -4, SMILES CC(C)(COP(=O)([O-])OP(=O)([O-])OC[C@H]1O[C@@H](N2C=NC3=C2N=CN=C3N)[C@H](O)[C@@H]1OP(=O)([O-])[O-])[C@@H](O)C(=O)NCCC(=O)NCCS

The same reaction in each source database:
- Rhea 38059: 2-(9Z-octadecenoyl)-glycerol + octanoyl-CoA = 1-octanoyl-2-(9Z)-octadecenoyl-sn-glycerol + CoA
- Rhea 77539: 2-(9Z-octadecenoyl)-glycerol + octanoyl-CoA = 1-octanoyl-2-(9Z-octadecenoyl)-glycerol + CoA
